Actg1: innate immunity interactions
Curated in InnateDB. Organism: Mus musculus.

- Eed physically associates with Actg1 (physical association). coimmunoprecipitation, stem cell, embryo, PMID 24457600